Organism: Serratia proteamaculans 568
Source: RegPrecise 3
Regulator type: Transcription factor
Regulation mode: repressor
Size: 9 genes in 3 operons
Method: comparative genomics reconstruction; positions are relative to the first gene's start codon

Regulated operons:
Operon nrdA-nrdB-yfaE
  Sites: AACCCCTATATATAGT at -83 (score 3.2); CCCCTATATATAGTGT at -81 (score 5.7)
  nrdA (Spro_3271): Ribonucleotide reductase of class Ia (aerobic), alpha subunit (EC 1.17.4.1)
  nrdB (Spro_3272): Ribonucleotide reductase of class Ia (aerobic), beta subunit (EC 1.17.4.1)
  yfaE (Spro_3273): ferredoxin
Operon nrdH-nrdI-nrdE-nrdF
  Sites: ACACCATATATAGCGT at -164 (score 4.4); TATCTACATATAGTAT at -133 (score 5.4)
  nrdH (Spro_3721): Glutaredoxin-like protein NrdH, required for reduction of Ribonucleotide reductase class Ib
  nrdI (Spro_3722): Ribonucleotide reductase stimulatory protein NrdI
  nrdE (Spro_3723): Ribonucleotide reductase of class Ib (aerobic), alpha subunit (EC 1.17.4.1)
  nrdF (Spro_3724): Ribonucleotide reductase of class Ib (aerobic), beta subunit (EC 1.17.4.1)
Operon nrdD-nrdG
  Sites: TATCTATATATAGTGC at -189 (score 5); CACCTATATGTAGTAG at -158 (score 4.9)
  nrdD (Spro_0525): Ribonucleotide reductase of class III (anaerobic), large subunit (EC 1.17.4.2)
  nrdG (Spro_0524): Ribonucleotide reductase of class III (anaerobic), activating protein (EC 1.97.1.4)

Regulon: NrdR regulon
Biological process: Ribonucleotide reductases
Effector: Deoxyribonucleotides
Regulator family: NrdR
Regulator locus tag: Spro_1071
Regulog: NrdR - Enterobacteriales
